Models of checkpoint control in (a) S
Mitotic DNA damage and replication checkpoints in yeast. Nicholas Rhind, et al. Curr Opin Cell Biol. ;10(6):749-758. PMC2864141, F1

Models of checkpoint control in (a) S. pombe and (b) S. cerevisiae. These models of the checkpoint regulatory pathways represent the interpretation of a variety of genetic, molecular and biochemical data. The proximity of protein names to each other does not necessarily imply a physical interaction. (a) The position of Cut5sp in two places reflects an uncertainty about its exact role. (b) The question marks represent an unknown target of the Rad53sc/Dun1scpathway. It is unknown if this target is independent of the role of Dun1sc in transcriptional induction.

Possible Homo sapiens genes, matched automatically to the figure's text: RAD1, HUS1, RAD17, CRB2, CDS1, WEE1, POLE, RFC5
